# MAL33 regulon

Organism: Saccharomyces cerevisiae S288c
Source: YEASTRACT+
Targets: 641 genes: 136 with DNA binding evidence, 516 with expression evidence, 11 with both
Sign: positive means that the factor raises the gene's expression

Chip-on-chip (direct evidence; Lee 2002, PMID 12399584). Strain S288c. Condition: YPD medium; mid-log phase. Genes bound (9):
YCR018C-A, FIS1, RRN7, YML083C, SUR7, YNL208W, STE4, ERV46, CDC15

Chip-on-chip (direct evidence; Workman 2006, PMID 16709784). Strain S288c. Genes bound (30):
YBR137W, MET32, CHL4, HVG1, GLN3, BEM2, OTU1, ERG26, HXT4, MRPL13, MEH1, TOS4, RPL37A, NUP2, CTR3, RPN13, DCK1, CUE4, YML083C, YML082W, NAT4, SCJ1, ELP6, YNL234W, PGA2,
LAP2, MRPS12, FLO1, RFT1, YML100W-A

Chip-on-chip (direct evidence; Harbison 2004, PMID 15343339). Strain S288c. Genes bound (100):
LDH1, KTR3, YBR206W, OM14, RIF1, YCR018C-A, MAK32, YCR064C, HCM1, ADH7, AAD3, DLD1, PAR32, DUN1, ERP3, CDC7, ENA1, RSM10, DBF4, TVP23, MKC7, TAF12, NUP42, DIN7, PMP3,
RNH202, SPC25, ISC1, RNR1, PUP3, RAD51, SWI4, LSM4, YER134C, YER189W, YRF1-2, YFL066C, IGD1, VID30, ERG26, CLB6, BUB1, CRH1, YHL050C, OCA5, WSC4, SRB2, NCP1, SKG6, PEX28,
XBP1, YIL100W, IRR1, YUR1, CAL4, RBH2, VPS55, OSM1, RAD27, ABF1, FRE8, RPS0B, ICT1, ERG27, AFG2, YLR428C, SEN1, MRPL4, PDS5, YMR135W-A, SPT21, MRPL24, ROY1, ATR2, EMW1,
RFA2, ZWF1, POL1, TLG2, ESC8, CDC21, UFE1, VIK1, YPL251W, CIN2, RAD53, RRD2, OPY2, GDH3, FUN26, ALG14, YBR071W, SLM4, ECM33, YJL068C, YJL067W, YPR204W, YGR109W-B, YGR109W-A, YDR210C-D

Microarray analysis - wt vs TF mutant (indirect evidence; Reimand 2010, PMID 20385592). Strain S288c. Condition: YPD medium; mid-log phase. Genes positively regulated (3):
YML009W-B, YDR034C-D, YGR161C-D

Microarray analysis - WT vs TF Deletion (indirect evidence; Reimand 2010, PMID 20385592). Strain BY4741; S288C; R1158. Condition: Standard YPD conditions Dataset ewxtracted from The Longhorn Array Database (LAD). Transcription factor gene deletion. Genes positively regulated (229):
TIM12, VMA2, ARA1, ISW1, TSC10, PHO89, MAL33, VAC17, RVS161, CDC39, GCS1, YDL211C, COP1, RPO21, PPH21, SUB2, NAT1, BAP3, BMH2, SAC6, LYS4, SEC26, CFT1, GIC2, SMB1,
ARB1, VHR2, MET6, GDI1, YER152C, YRF1-2, YFL068W, YFL067W, YFL066C, YFL064C, STE2, VTC2, YFR006W, HIS2, RET2, GUS1, CHC1, GEP7, OCH1, LEU1, YGR079W, PIL1, CLB1, SKN1, CRM1,
LSC2, APL6, YRF1-3, YHL050C, YHR054C, PPE1, GGA2, YCK1, PRP8, IMD2, YHR219W, SIM1, GVP36, IRR1, BAR1, ACO2, YJL175W, ERG20, MHO1, YJR087W, IRC19, DPS1, ADE16, MLO50, FRS1,
ARP6, DPH6, SEC10, ATG26, HRD3, RCK2, YLR269C, ADE13, IKI3, SFP1, URA4, MAG2, CRN1, IMD3, VMA6, SST2, YLR462W, YRF1-4, YRF1-5, ERG13, TUB3, ALO1, TCB3, DAK1, AMD1,
NDC1, YOX1, UBX2, SPT5, HXT2, CLU1, SEC59, YMR027W, EIS1, ARP9, MSN2, STV1, AIP1, MYO5, YMR119W-A, ADE17, STO1, TIF34, DDR48, YMR173W-A, HSC82, CLN1, GAS3, ERG8, RRP5,
BCH1, HOR7, ATR2, LCB1, YMR304C-A, GAS1, YRF1-6, VNX1, MID1, PCL1, PDR17, ORC5, CRS1, SLA2, KEX2, WHI3, SRP1, YNL140C, DMA2, APP1, TCB2, MKT1, COG5, SFB2, SLM2,
PUB1, CPR8, ARC35, DBP6, AGA1, LYS9, POP2, HAL9, ATG19, MDM20, YOL057W, GAL11, CSI2, SIN3, SLG1, HIR2, WHI2, DBP5, MSA1, GYP1, UFE1, TCB1, PTC5, MCA1, BFR1,
YOR218C, SEC63, TRE2, FAA1, GNT1, PMT3, MYO2, SCD5, ALA1, KRE5, GDS1, NDD1, ATF1, YRF1-7, SAM3, CLN2, HSP82, NEW1, PUS1, RKM1, NAB3, MRN1, CDC60, TFB2, VPS30,
HOS3, SSE1, BRO1, GCR1, DIG1, SVL3, SWI1, APL4, KRE6, GDH3, ADE1, KIN3, YAR075W, YBL113C, YBL112C, MAP2, YBL077W, PRY1, LAS21, NUP192, YBR219C, YJR027W, YLR035C-A, YMR045C, YOL103W-B,
YPL257W-B, YHR214C-B, YHR214C-C, YOR192C-B

Microarray analysis - WT vs TF Deletion (indirect evidence; Reimand 2010, PMID 20385592). Strain BY4741; S288C; R1158. Condition: Standard YPD conditions Dataset ewxtracted from The Longhorn Array Database (LAD). Transcription factor gene deletion. Genes negatively regulated (284):
PHO5, EXO84, VBA3, KTA1, YDL241W, PHM6, MIG3, YFR056C, IRC7, ZRT1, PKP2, CGR1, YGR269W, RPL14B, STP2, HXT1, SPL2, ARO9, YHR140W, SOL3, PHO12, FLX1, QDR2, TIF2, YJL118W,
YKL222C, SRY1, URA1, YRA2, DOA1, SAC1, TRP3, UBA1, EMC3, ADD66, LOS1, PTK1, PEX1, YKT6, ACP1, DPH2, CNB1, MTR2, SPE1, LOT5, FAS1, PRS1, RPL17A, LST4, ZRT3,
TPO5, SNU114, EBP2, MRPL38, YKL169C, MRP49, PIR1, YKL162C-A, YKL162C, KDX1, ELF1, RCN1, APE2, RPS27A, RSM22, SRP102, YKL153W, GPM1, NNR2, MCR1, DBR1, YKL147C, AVT3, RPT1, RPC25,
LTV1, MRP8, SDH3, TGL1, MRPL31, CMC1, APL2, RCI50, RMA1, YKL131W, SHE2, PMU1, PGM1, RRN3, SSH4, YKL123W, SRP21, DGR2, OAC1, VPH2, YKL118W, SBA1, PRR1, YKL115C, RAD27,
KTI12, HAP4, SLD2, AAT1, SEG2, GFA1, UTP11, CWP1, YJU2, YJU3, MBR1, BUD2, YKL091C, CUE2, MIF2, CYT2, MDH1, HOT13, YKL083W, RRP14, TEF4, VMA5, SMY1, DHR2, PSG1,
YKL076C, MUD2, LHS1, STB6, OSI1, YKL070W, YKL069W, NUP100, YNK1, YKL066W, YET1, MNR2, YKL063C, MSN4, BLI1, MPE1, TOA2, NUP120, TMA19, MDM35, YKL053W, ASK1, SFK1, LPX2, CSE4,
ELM1, ANR2, DCW1, PRI2, SPC42, VPS24, NFU1, PTM1, TUL1, YKL033W-A, YKL030W, MAE1, TCD2, SKA1, CDC16, MAK11, SPT23, RAM2, SWD2, HCS1, ATP7, PUT3, ARC19, PRP40, CCE1,
MRT4, LAC1, CAP1, SFT1, RPL14A, BYE1, AUR1, MRP17, DID4, MET14, OSH6, ECM9, MRPL13, MEH1, RSC4, FOX2, FPT1, YKR012C, PRY2, YPT52, MIC60, YKR018C, IRS4, VPS51, ALY1,
NTR2, RQT4, DBP7, RPC37, GCN3, BCH2, SET3, GMH1, DID2, SPC34, UTH1, SHB17, UIP5, YKR045C, PLN1, YKR047W, NAP1, FMP46, MRS4, YSR3, TRM2, RPS21A, UTP30, KTR2, LAS1,
OAF3, PAM17, BET3, MET1, YKR070W, SIS2, AIM29, ECM4, VPS501, MTD1, RPF2, NUP133, MRPL20, PRP16, OMA1, TVP38, SRP40, PTR2, RPL40B, ESL2, UBP11, SKG1, SIR1, VBA5, RIX7,
UBR2, ALT1, TIS11, YLR140W, PUT1, ASP3-1, YLR156W, ASP3-2, ASP3-3, ASP3-4, YLR161W, UPS2, YLR296W, DIC1, YLR349W, CTR3, CAR2, ATR1, RCH1, SNZ1, GOR1, POR1, YOL118C, IZH2, YOR012W,
YOR013W, MCH5, FIT2, FIT3, EEB1, OAZ1, CYC3, YAR070C, PHO11

Systematic name: YBR297W
Product: transcription factor MAL33
